# (S)-2-Chloropropanoate
KEGG compound C20608
Also called: (S)-2-Chloropropanoic acid

[Properties]
- Formula: C3H5ClO2
- Exact mass: 107.9978
- Mol weight: 108.5236

[Reactions]
- (S)-2-Chloropropanoate + NADP+ <=> 2-Chloroacrylate + NADPH + H+ (R10418, EC 1.3.1.103)

[Cross-references]
- PubChem: 172232335
- PDB-CCD: CNR[PDBj]
